# lipoyl synthase
KEGG ortholog K09711
Symbol: lipS1

Reactions catalysed:
[Glycine cleavage system H]-N6-octanoyl-L-lysine <=> Dihydrolipoylprotein (R12691)

Pathways:
Lipoic acid metabolism (map00785)
Metabolic pathways (map01100)

Cross-references:
COG: COG1856

References:
Jin JQ et al. A Structurally Novel Lipoyl Synthase in the Hyperthermophilic Archaeon Thermococcus kodakarensis. Appl Environ Microbiol 86:e01359-20 (2020) PMID:32978128
